Reaction class: C1y-C1y:C1x+*-*+O2x:C1y+O1a-C1y+O1a; O1a-O2x:*-C1y:C1c-C1y; O2x-O1a:C1z-*:C1y-C1y
KEGG reaction class RC00159 (atom-type changes at the reaction centre, the different atoms and the matched atoms)

## Substrate-product pairs
2-Acetamido-4-(D-alanylamino)-2,4,6-trideoxy-D-mannopyranose / 5-N-Acetyl-7-N-(D-alanyl)-legionaminic acid
2,4-Bis(acetamido)-2,4,6-trideoxy-beta-L-altropyranose / Pseudaminic acid
D-Mannose 6-phosphate / 3-Deoxy-D-glycero-D-galacto-non-2-ulopyranosonate 9-phosphate
N,N'-Diacetyllegionaminate / 2,4-Diacetamido-2,4,6-trideoxy-D-mannopyranose
2,4-Diacetamido-2,4,6-trideoxy-beta-L-gulose / 5,7-Diacetamido-3,5,7,9-tetradeoxy-L-glycero-D-galacto-non-2-ulosonic acid
N-Acetylneuraminate / N-Acetyl-D-mannosamine
N-Acetyl-D-mannosamine 6-phosphate / N-Acetylneuraminate 9-phosphate
N-Acyl-D-mannosamine 6-phosphate / N-Acylneuraminate 9-phosphate

## Reactions
2-Acetamido-4-(D-alanylamino)-2,4,6-trideoxy-D-mannopyranose + Phosphoenolpyruvate + H2O <=> 5-N-Acetyl-7-N-(D-alanyl)-legionaminic acid + Orthophosphate (R12567)
2,4-Bis(acetamido)-2,4,6-trideoxy-beta-L-altropyranose + Phosphoenolpyruvate + H2O <=> Pseudaminic acid + Orthophosphate (R09841)
Phosphoenolpyruvate + D-Mannose 6-phosphate + H2O <=> 3-Deoxy-D-glycero-D-galacto-non-2-ulopyranosonate 9-phosphate + Orthophosphate (R11439)
2,4-Diacetamido-2,4,6-trideoxy-D-mannopyranose + Phosphoenolpyruvate + H2O <=> N,N'-Diacetyllegionaminate + Orthophosphate (R10304)
2,4-Diacetamido-2,4,6-trideoxy-beta-L-gulose + Phosphoenolpyruvate + H2O <=> 5,7-Diacetamido-3,5,7,9-tetradeoxy-L-glycero-D-galacto-non-2-ulosonic acid + Orthophosphate (R12565)
N-Acetylneuraminate + Orthophosphate <=> N-Acetyl-D-mannosamine + Phosphoenolpyruvate + H2O (R01804)
N-Acetylneuraminate 9-phosphate + Orthophosphate <=> N-Acetyl-D-mannosamine 6-phosphate + Phosphoenolpyruvate + H2O (R04435)
N-Acetylneuraminate <=> N-Acetyl-D-mannosamine + Pyruvate (R01811)
N-Acylneuraminate 9-phosphate + Orthophosphate <=> N-Acyl-D-mannosamine 6-phosphate + Phosphoenolpyruvate + H2O (R02769)

## Pathways
Biosynthesis of various nucleotide sugars (rn00541)
Metabolic pathways (rn01100)
Biosynthesis of nucleotide sugars (rn01250)

## Orthologs
N-acetylneuraminate lyase [EC:4.1.3.3] (K01639)
N-acetylneuraminate synthase [EC:2.5.1.56] (K01654)
sialic acid synthase [EC:2.5.1.56 2.5.1.57 2.5.1.132] (K05304)
pseudaminic acid synthase [EC:2.5.1.97] (K15898)
N,N'-diacetyllegionaminate synthase [EC:2.5.1.101] (K18430)
3-deoxy-D-glycero-D-galacto-nononate 9-phosphate synthase [EC:2.5.1.132] (K21279)
2,4-diacetamido-2,4,6-trideoxy-beta-L-gulose transferase [EC:2.5.1.-] (K24284)
2-acetamido-4-(D-alanylamino)-2,4,6-trideoxy-D-mannopyranose transferase (K24306)
